Petroleum
Cynoscion nebulosus, Comparative Toxicogenomics Database, MeSH D010578

Petroleum results in increased expression of mRNA:
- CYP1A (PMID 24283371)
